TRIQK
Organism: Homo sapiens
Identifier: Q629K1
Protein name: Triple QxxK/R motif-containing protein

Regulation collected from pathway and interaction resources:
FOXA1 (Hepatocyte nuclear factor 3-alpha) regulates transcription of TRIQK [JASPAR, PAZAR, DoRothEA confidence C; PMID 21572391]

Intercellular roles and location: intracellular, transmembrane, transmembrane predicted